Pathway figure: Cannabinoids in the immune system
Paper: Cannabinoids in immune system-related diseases: From bench to clinic. Wenyu Zhang, et al. Chin Med J (Engl). 2025 Oct 27;139(10). PMC13186158, F1
Text mining of the figure suggests these Homo sapiens genes: BCL2, CD4, DAGLA, IL1B, STAT3, NLRP3

Caption: The role of cannabinoids in the immune system. (A) Immune cells apoptosis. CM induces B cell apoptosis by upregulating caspase. THC can trigger mice macrophage and T cell apoptosis by inhibiting Bcl-2 and increasing caspase activity. Additionally, THC treatment induces NF-κB-regulated apoptosis gene transcription, inducing dendritic cell apoptosis. CBD has been proven to generate ROS and activate caspase-8 and caspase-3, resulting in CD4+ and CD8+ T cell as well as mice thymocytes apoptosis. Besides, CBD acts on mitochondria, inducing ROS generation by opening the MPTP, leading to monocyte apoptosis. (B) Immune cells proliferation. THC could inhibit intracellular calcium homeostasis in thymocyte and inhibit its proliferation. Furthermore, THC also has an inhibitory effect on the proliferation of T cells, helper T cells and Ly2 lymphocytes. Apart from THC, endogenous cannabinoid AEA can restrain the proliferation of T cells and B cells stimulated by mitogen. (C) Pro-inflammatory cytokine production. Natural cannabinoids can significantly inhibit LPS-induced elevation of pro-inflammatory cytokine levels such as IL-1β, IL-6, and TNF-α. Besides, CBD and THC can prevent the elevation of IL-6, IL-8, and TNF-α levels caused by LPS through regulating the NLRP3 inflammasome and STAT3 signaling pathway. Furthermore, CBD alone can also significantly decrease the plasma levels of pro-inflammatory cytokines IFN-γ and TNF-α, while increasing anti-inflammatory cytokines IL-4 and IL-10. (D) Other immune regulatory functions. In the tumor microenvironment of non-small cell lung cancer, activated CB2 promotes tumor growth by inhibiting the activity of CD8 T cells and NK cells. Additionally, THC can also induce mouse macrophages pyroptosis through CB2-mediated p38 MAPK activation. Besides, cannabinoids could directly induce the conversion of B cell antibodies from IgM to IgE. 2-AG: 2-arachidonyl glycerol; Akt: Protein kinase B; Bcl-2: B-cell lymphoma-2; CBD: Cannabidiol; CM: Cannabinoid mixture; DAGL-α: Diacylglycerol lipase α; IFN-γ: Interferon-γ ; IgE: Immunoglobulin E; IgM: Immunoglobulin M; IL: Interleukin; JNK/c-Jun: c-Jun N-terminal kinase; LPS: Lipopolysaccharide; MAPK: Mitogen-activated protein kinase; MPTP: Mitochondrial permeability transition pore; NF-κB: Nuclear factor κB; NK cell: Natural killer cell; NLRP3: Nucleotide-binding oligomerization domain, leucine-rich repeat and pyrin domain-containing 3; PI3K: Phosphatidylinositol 3-kinase; ROS: Reactive oxygen species; STAT3: Signal transducer and activator of transcription 3; THC: Δ-9-trans-tetrahydrocannabinol; TNF-α: Tumor necrosis factor-α
